Relations of Homo sapiens FHIP2A in Comparative Toxicogenomics Database, through Pathway Commons
Gene-to-gene relations here were derived automatically, often by joining two papers through a shared chemical. They need not mean that one gene acts on the other.

FHIP2A has its expression controlled by NOG [PMID 27188386]; PPARA [PMID 19710929].
FHIP2A is affected by 17beta-estradiol [PMID 22217510]; 4,4'-sulfonyldiphenol [PMID 34186270]; Salinomycin [PMID 19682730]; all-trans-retinoic acid [PMID 23724009]; aristolochic acid A [PMID 33212167]; benzo[a]pyrene [PMID 27901495]; bisphenol A [PMID 31601247, 34186270]; butanal [PMID 26079696]; dorsomorphin [PMID 27188386]; formaldehyde [PMID 20655997]; ivermectin [PMID 32959892]; norethisterone acetate [PMID 22217510]; pirinixic acid [PMID 19710929]; urethane [PMID 28818685]; valproic acid [PMID 17963808, 23179753, 25192806, 25979313, 26272509, 27188386 and 1 more].